N(7)-methylguanine-tRNA biosynthesis in Francisella tularensis subsp. holarctica (strain FTNF002-00 / FTA)

Class: tRNA modification

Member: tRNA (guanine-N(7)-)-methyltransferase, gene trmB (FTA_0661), UniProt A7NAY4, EC 2.1.1.33
  guanosine(46) in tRNA + S-adenosyl-L-methionine = N(7)-methylguanosine(46) in tRNA + S-adenosyl-L-homocysteine [RHEA:42708]
  Function: Catalyzes the formation of N(7)-methylguanine at position 46 (m7G46) in tRNA.
  Evidence for the pathway: by sequence model
